Arsenites
Cavia, Comparative Toxicogenomics Database, MeSH D018053

Interactions in context:
- Arsenites results in increased expression of and results in increased activity of ALAD protein (PMID 11778665)
